Pathway figure: Effects of ASA in SK‐N‐SH (N) cells
Paper: Aspirin inhibits proliferation and promotes differentiation of neuroblastoma cells via p21Waf1 protein up‐regulation and Rb1 pathway modulation. Giacomo Pozzoli, et al. J Cell Mol Med. 2019 Oct;23(10):7078-7087. PMC6787451, F6
Text mining of the figure suggests these Homo sapiens genes: PRB1, CDK2, CDK4, TH
Text mining of the figure suggests these Mus musculus genes: Cdk2, Cdk4, E2f1, Th

Caption: Schematic model of the effects of ASA in SK‐N‐SH (N) cells. ASA induces an up‐regulation of CKI p21Waf1 and the accumulation of Rb1 protein in its hypo‐phosphorylated form (Hypo‐pRb1). The latter may bind and inhibit E2F1 transcriptional activity. Following this effect, SK‐H‐SH (N) cells undergo G0/G1 cell cycle arrest and move towards the neuronal‐like differentiation, inducing the expression of tyrosine hydroxylase (TH) and decreasing the levels of survivin
